MNXR131628: glycine N-acyltransferase

Reaction: octanoyl-CoA (MNXM1093479) + glycine (MNXM29) = H(+) (MNXM1) + N-octanoylglycine (MNXM45450) + CoA (MNXM727276)
Mass and charge balanced.
EC numbers: 2.3.1.13 (glycine N-acyltransferase)

The same reaction in each source database:
- Rhea 64240: octanoyl-CoA + glycine = N-octanoylglycine + CoA + H(+)
- SABIO-RK 12953: Glycine + Octanoyl-CoA = Coenzyme A + N-Octanoylglycine
